p33ING1b-PCNA complex
Homo sapiens, CORUM

p15(PAF) forms part of a larger protein complex potentially involved in the regulation of DNA repair, apoptosis and cell cycle progression.

Functions: nucleus; mitochondrion; DNA repair; apoptotic process; cell cycle
Purification: coimmunoprecipitation
Reference: PMID 16288740

Subunits (2):
- PCLAF (PCNA clamp associated factor): PCNA-associated factor
- ING1 (inhibitor of growth family member 1): Inhibitor of growth protein 1
